MNXR204521: reaction in the MetaNetX namespace

Reaction: clonazepam (MNXM47283) [side 1] = clonazepam (MNXM47283) [side 2]
Mass and charge balanced. Transport between compartments.

The same reaction in each source database:
- VMH CZPtex: Clonazepam [extracellular] => Clonazepam [periplasm]
- VMH tCZP: Clonazepam [extracellular] => Clonazepam [cytosol]
- VMH tCZPpp: Clonazepam [periplasm] => Clonazepam [cytosol]
